CDH24: innate immunity interactions
Curated in InnateDB. Organism: Homo sapiens.

CDH24 physically interacts with CTNNA1 (physical interaction). anti tag coimmunoprecipitation, epithelial cell, epidermis, PMID 12734196
CDH24 physically interacts with CTNNB1 (physical interaction). anti tag coimmunoprecipitation, epithelial cell, epidermis, PMID 12734196
CDH24 physically interacts with CTNND1 (physical interaction). anti tag coimmunoprecipitation, epithelial cell, epidermis, PMID 12734196